Type: protein
Organism: Homo sapiens

Targets:
[this protein] up-regulates Actin_cytoskeleton_reorganization (phenotype) (indirect). PMID 19279717
[this protein] up-regulates Brown_adipogenesis (phenotype) (indirect). PMID 22944199
[this protein] up-regulates Membrane_blebbing (phenotype) (indirect). PMID 11283607
[this protein] up-regulates MYLK by binding. PMID 11283607
[this protein] up-regulates ADD1 by phosphorylation at Thr480, Thr445. PMID 10209029
[this protein] up-regulates the activity of ARHGAP24 by phosphorylation at Thr576, Ser402, Thr452, Ser437, Ser413, Ser391, Thr577, Thr575, Ser573, Ser415, Ser574. PMID 16862148
[this protein] up-regulates ARHGAP24 by phosphorylation. PMID 16862148
[this protein] up-regulates the activity of BECN1 by phosphorylation at Thr119. PMID 23877263
[this protein] up-regulates the activity of DAPK3 by phosphorylation. PMID 25723491
[this protein] up-regulates the activity of DNM1L by phosphorylation at Ser637. PMID 31063459
[this protein] up-regulates EZR by phosphorylation at Thr567. PMID 19386264
[this protein] up-regulates FHOD1 by phosphorylation at Ser1137, Ser1131, Thr1141. PMID 18239683
[this protein] up-regulates the activity of FHOD3 by phosphorylation. PMID 23052206
[this protein] up-regulates the activity of KCNK3 by phosphorylation at Ser393. PMID 21838752
[this protein] up-regulates the activity of LIMK1 by phosphorylation at Thr508. PMID 10652353
[this protein] up-regulates LIMK2 by phosphorylation at Thr505. PMID 11018042
[this protein] up-regulates the activity of LIMK2 by phosphorylation at Thr526. PMID 11018042
[this protein] up-regulates the activity of MAPK8 by phosphorylation. PMID 15068801
[this protein] up-regulates MAPK8IP3 by phosphorylation at Ser364, Ser365, Ser314. PMID 15767678
[this protein] up-regulates the activity of MSN by phosphorylation at Thr558. PMID 9856983
[this protein] up-regulates the activity of MYL12A by phosphorylation at Ser19, Thr18. PMID 12185584
[this protein] up-regulates MYL12B by phosphorylation at Ser20, Thr19. PMID 12185584
[this protein] up-regulates the activity of MYL9 by phosphorylation at Ser20, Thr19. PMID 21457715
[this protein] up-regulates MYL9 by phosphorylation at Ser20. PMID 8702756
[this protein] up-regulates the activity of PDPK1 by phosphorylation. PMID 26241960
[this protein] up-regulates PTEN by phosphorylation at Thr232, Ser229. PMID 15793569
[this protein] up-regulates the activity of RDX by phosphorylation at Thr564. PMID 9456324
[this protein] up-regulates RND3 by phosphorylation at Ser11. PMID 15775972
[this protein] up-regulates the activity of SLC9A1 by phosphorylation. PMID 27302366
[this protein] up-regulates the activity of SMAD5 by phosphorylation. PMID 34285210
[this protein] up-regulates SOX9 by phosphorylation at Ser181. PMID 20039424
[this protein] up-regulates the quantity of TP53 by phosphorylation at Ser15. PMID 33297931
[this protein] down-regulates ARHGAP35 by phosphorylation at Ser1236, Ser1150. PMID 19103606
[this protein] down-regulates the activity of ARHGAP35 by phosphorylation at Ser1150, Ser1236, Thr1226. PMID 19103606
[this protein] down-regulates DES by phosphorylation at Thr17. PMID 12686604
[this protein] down-regulates the activity of GFAP by phosphorylation at Ser38, Ser13, Thr7. PMID 12686604
[this protein] down-regulates KCNK3 by phosphorylation at Ser336. PMID 21838752
[this protein] down-regulates MPRIP by phosphorylation. PMID 17761936
[this protein] down-regulates PFN1 by phosphorylation at Ser138. PMID 22479341
[this protein] down-regulates PPP1R12A by phosphorylation at Thr696. PMID 8662509
[this protein] down-regulates the activity of PPP1R12A by phosphorylation at Thr853. PMID 10601309
[this protein] down-regulates PPP1R12B by phosphorylation at Thr646. PMID 22937917
[this protein] down-regulates the activity of VIM by phosphorylation at Ser72. PMID 9565595
[this protein] acts, with unknown effect, on DES by phosphorylation at Thr17, Thr77, Thr76. PMID 10574968
[this protein] acts, with unknown effect, on DPYSL2 by phosphorylation at Thr555. PMID 10818093
[this protein] acts, with unknown effect, on RDX by phosphorylation at Thr573. PMID 9456324
[this protein] increases the expression of LPP by transcriptional regulation (indirect). PMID 22886954
[this protein] up-regulates Satellite_cells_self-renewal (phenotype) by transcriptional regulation (indirect). PMID 23290138

Regulator: ROCK1
Identifier: Q13464
Protein name: Rho-associated protein kinase 1